SUI3 (SGD:S000006158)
Organism: Saccharomyces cerevisiae S288C
Type: Gene Ontology causal activity model

Annotated activities:
- SUI3 has mRNA binding [PMID 9858542]
- SUI3 acts in formation of translation preinitiation complex [PMID 16449648]
- SUI3 has translation initiation factor activity [PMID 12137565]
- SUI3 has translation initiation factor binding; input GCD11 [PMID 22683627]
- SUI3 has translation initiation factor binding [PMID 22683627]
- SUI3 has translation initiation factor binding; input SUI1 [PMID 15145951]
- SUI3 has translation initiation factor binding; input TIF5 [PMID 9395514]
- SUI3 has zinc ion binding [PMID 30358795]
Other statements:
- SUI3 (contributes to GTP binding) [PMID 14698289]
- SUI3 (contributes to methionyl-initiator methionine tRNA binding) [PMID 16565414]
- SUI3 (part of eukaryotic 43S preinitiation complex) [PMID 12008673]
- SUI3 (part of eukaryotic translation initiation factor 2 complex) [PMID 12137565]
- SUI3 (part of multi-eIF complex) [PMID 11018020]